Galactose metabolism in Thermotoga maritima MSB8
Subsystem of iLJ478, a genome-scale metabolic model of Thermotoga maritima MSB8. It holds 7 reactions and 7 genes.

reaction | equation | compartment | EC | gene rule | PMID
GALUi: UTP-glucose-1-phosphate uridylyltransferase (irreversible) | D-Glucose 1-phosphate + H+ + UTP ⇌ Diphosphate + UDPglucose | cytosol | 2.7.7.9, 2.7.7.64 | TM0862 | -
UDPG4E: UDPglucose 4-epimerase | UDPglucose ⇌ UDPgalactose | cytosol | 5.1.3.2 | TM0509 | -
GALT: Galactose 1 phosphate uridylyltransferase | Alpha-D-Galactose 1-phosphate + H+ + UTP ⇌ Diphosphate + UDPgalactose | cytosol | 2.7.7.10, 2.7.7.64 | TM1191 or TM0896 or TM1191 or TM0896 | -
UDPGD: UDPglucose 6-dehydrogenase | H2O + 2 NAD+ + UDPglucose → 3 H+ + 2 NADH + UDP-D-glucuronate | cytosol | 1.1.1.22 | TM0583 | -
GLCURT: Glucuronosyltransferase (tryptophanyl) | L-Tryptophan + UDP-D-glucuronate ⇌ Tryptophanyl-beta-D-glucuronide + UDP | cytosol | - | - | -
GLCAASE3: Beta-glucuronidase (tryptophanyl) | H2O + Tryptophanyl-beta-D-glucuronide → D-Glucuronate + H+ + L-Tryptophan | cytosol | - | TM1062 | -
GALKr: Galactokinase | ATP + D-Galactose → ADP + Alpha-D-Galactose 1-phosphate + H+ | cytosol | 2.7.1.6 | TM1190 | -

Genes: TM0862, TM1190, TM1191, TM0896, TM1062, TM0509, TM0583